MetaCyc pathway class: Biotin Biosynthesis

ModelSEED biochemistry holds 24 reactions in this class.

Broader classes: Vitamin Biosynthesis; Cofactor, Prosthetic Group, Electron Carrier, and Vitamin Biosynthesis

Narrower classes: 8-Amino-7-oxononanoate Biosynthesis

Pathways whose reactions all fall in this class (7):
- 8-amino-7-oxononanoate biosynthesis I (15 reactions)
- 8-amino-7-oxononanoate biosynthesis II (2 reactions)
- 8-amino-7-oxononanoate biosynthesis III (2 reactions)
- biotin biosynthesis from 8-amino-7-oxononanoate I (5 reactions)
- biotin biosynthesis from 8-amino-7-oxononanoate II (5 reactions)
- biotin biosynthesis I (20 reactions)
- biotin biosynthesis II (7 reactions)